ENTPD4 (ectonucleoside triphosphate diphosphohydrolase 4)
Signalling relations curated in SPIKE. Organism: Homo sapiens.

Upstream: MIR122 inhibits (-) ENTPD4. Luciferase activity assay [Tsai 2009, PMID 19296470]